MNXR196428: Kdo2-lipid A phosphotransferase

Reaction: di-trans,octa-cis-undecaprenyl diphosphate (MNXM1364683) + alpha-Kdo-(2->4)-alpha-Kdo-(2->6)-lipid A (E. coli) (MNXM730505) = di-trans,octa-cis-undecaprenyl phosphate (MNXM1372532) + (Kdo)2-lipid A 1-diphosphate (MNXM146578)
Mass and charge balanced.
Compounds:
- di-trans,octa-cis-undecaprenyl diphosphate (MNXM1364683; chebi:58405), C55H89O7P2, charge -3, SMILES CC(C)=CCC/C(C)=C/CC/C(C)=C/CC/C(C)=C\CC/C(C)=C\CC/C(C)=C\CC/C(C)=C\CC/C(C)=C\CC/C(C)=C\CC/C(C)=C\CC/C(C)=C\COP(=O)([O-])OP(=O)([O-])[O-]
- alpha-Kdo-(2->4)-alpha-Kdo-(2->6)-lipid A (E. coli) (MNXM730505; chebi:58540), C110H196N2O39P2, charge -6, SMILES CCCCCCCCCCCCCC(=O)O[C@H](CCCCCCCCCCC)CC(=O)O[C@@H]1[C@@H](NC(=O)C[C@@H](CCCCCCCCCCC)OC(=O)CCCCCCCCCCC)[C@H](OC[C@H]2O[C@H](OP(=O)([O-])[O-])[C@H](NC(=O)C[C@H](O)CCCCCCCCCCC)[C@@H](OC(=O)C[C@H](O)CCCCCCCCCCC)[C@@H]2O)O[C@H](CO[C@]2(C(=O)[O-])C[C@@H](O[C@]3(C(=O)[O-])C[C@@H](O)[C@@H](O)[C@@H]([C@H](O)CO)O3)[C@@H](O)[C@@H]([C@H](O)CO)O2)[C@H]1OP(=O)([O-])[O-]
- di-trans,octa-cis-undecaprenyl phosphate (MNXM1372532; chebi:60392), C55H89O4P, charge -2, SMILES CC(C)=CCC/C(C)=C/CC/C(C)=C/CC/C(C)=C\CC/C(C)=C\CC/C(C)=C\CC/C(C)=C\CC/C(C)=C\CC/C(C)=C\CC/C(C)=C\CC/C(C)=C\COP(=O)([O-])[O-]
- (Kdo)2-lipid A 1-diphosphate (MNXM146578; chebi:85271), C110H196N2O42P3, charge -7, SMILES CCCCCCCCCCCCCC(=O)O[C@H](CCCCCCCCCCC)CC(=O)O[C@@H]1[C@@H](NC(=O)C[C@@H](CCCCCCCCCCC)OC(=O)CCCCCCCCCCC)[C@H](OC[C@H]2O[C@H](OP(=O)([O-])OP(=O)([O-])[O-])[C@H](NC(=O)C[C@H](O)CCCCCCCCCCC)[C@@H](OC(=O)C[C@H](O)CCCCCCCCCCC)[C@@H]2O)O[C@H](CO[C@]2(C(=O)[O-])C[C@@H](O[C@]3(C(=O)[O-])C[C@@H](O)[C@@H](O)[C@@H]([C@H](O)CO)O3)[C@@H](O)[C@@H]([C@H](O)CO)O2)[C@H]1OP(=O)([O-])[O-]
EC numbers: 2.7.4.29 (Kdo2-lipid A phosphotransferase)

The same reaction in each source database:
- MetaCyc RXN-16281: alpha-D-Kdo-(2->4)-alpha-D-Kdo-(2->6)-lipid A (E. coli) + di-trans,octa-cis-undecaprenyl diphosphate => alpha-D-Kdo-(2->4)-alpha-D-Kdo-(2->6)-lipid A 1-diphosphate + di-trans,octa-cis-undecaprenyl phosphate
- Rhea 45468: di-trans,octa-cis-undecaprenyl diphosphate + alpha-Kdo-(2->4)-alpha-Kdo-(2->6)-lipid A (E. coli) = (Kdo)2-lipid A 1-diphosphate + di-trans,octa-cis-undecaprenyl phosphate
- ModelSEED rxn40964: Bactoprenyl diphosphate + kdo2-lipid a = di-trans,poly-cis-Undecaprenyl phosphate + alpha-D-Kdo-(2->4)-alpha-D-Kdo-(2->6)-lipid A 1-diphosphate
